Valsartan
Rattus norvegicus, Comparative Toxicogenomics Database, MeSH D000068756

Valsartan results in decreased expression of mRNA:
- Mmp9, Serpine1, Timp1 (PMID 21051829)
- Agtr1a, Agtr2 (PMID 18403896)
- Ednra, Il1b (PMID 28951255)
- Nppa, Nppb (PMID 11136700)
- Ace (PMID 31023080)
- Crem (PMID 19027736)
- Cyp11b2 (PMID 16043663)
- Tgfbr2 (PMID 15619341)

Valsartan results in decreased expression of protein:
- Mmp9, Serpine1, Timp1 (PMID 21051829)
- Nos1, Nos3 (PMID 31023080)
- Smad3, Tgfb1 (PMID 15619341)
- Cyp11b2 (PMID 16043663)

Valsartan results in increased expression of protein:
- Agt (PMID 15831366)
- Agtr2 (PMID 16982965)
- Kl (PMID 21051829)
- Ren (PMID 8505092)
- Smad7 (PMID 15619341)

Valsartan results in increased expression of mRNA:
- Kl (PMID 21051829)
- Myh6 (PMID 11136700)
- Pde3a (PMID 19027736)

Valsartan results in increased expression of protein modified form:
- Agt (PMID 11501062)
- Kng1 (PMID 11509473)

Valsartan results in increased activity of protein:
- Ren (PMID 11501062)

Interactions in context:
- [adefovir co-treated with Probenecid co-treated with Valsartan] affects the expression of ABCC4 protein (PMID 35114312)
- Valsartan inhibits the reaction [Purines analog results in decreased expression of ABCG2 protein] (PMID 36464070)
- Valsartan inhibits the reaction [Streptozocin results in increased expression of ACE mRNA] (PMID 23733546)
- Valsartan inhibits the reaction [Streptozocin results in increased expression of ACE protein] (PMID 23733546)
- Valsartan inhibits the reaction [AGT protein results in decreased expression of ACE2 mRNA] (PMID 16176966)
- Valsartan inhibits the reaction [[adefovir co-treated with Probenecid] results in increased expression of ACTA2 protein] (PMID 35114312)
- Dactinomycin promotes the reaction [Valsartan inhibits the reaction [AGT protein results in increased expression of CTF1 mRNA]] (PMID 23288202)
- [Probenecid co-treated with Valsartan co-treated with adefovir] results in increased expression of AGT protein (PMID 35114312)
- Valsartan inhibits the reaction [AGT protein affects the localization of ELAVL1 protein] (PMID 19246637)
- Valsartan inhibits the reaction [AGT protein inhibits the reaction [Glycochenodeoxycholic Acid results in increased activity of CASP3 protein]] (PMID 23300732)
- Valsartan inhibits the reaction [AGT protein results in decreased export of Sodium] (PMID 14597645)
- Valsartan inhibits the reaction [AGT protein results in decreased expression of SYP protein] (PMID 18487452)
- Valsartan inhibits the reaction [AGT protein results in increased abundance of Nitric Oxide] (PMID 14597853)
- Valsartan inhibits the reaction [AGT protein results in increased abundance of Oxygen] (PMID 14597645)
- Valsartan inhibits the reaction [AGT protein results in increased abundance of Prostaglandins E] (PMID 19145780, 19246637)
- Valsartan inhibits the reaction [AGT protein results in increased activity of SERPINE1 protein] (PMID 11244025)
- Valsartan inhibits the reaction [AGT protein results in increased expression of AGTR2 mRNA] (PMID 11403356)
- Valsartan inhibits the reaction [AGT protein results in increased expression of AGTR2 protein] (PMID 11403356)
- Valsartan inhibits the reaction [AGT protein results in increased expression of ANGPT1 mRNA] (PMID 14638905)
- Valsartan inhibits the reaction [AGT protein results in increased expression of ANGPT1 protein] (PMID 14638905)
- Valsartan inhibits the reaction [AGT protein results in increased expression of ANGPT2 mRNA] (PMID 14638905)
- Valsartan inhibits the reaction [AGT protein results in increased expression of CTF1 mRNA] (PMID 23288202)
- Valsartan inhibits the reaction [AGT protein results in increased expression of ENG mRNA] (PMID 15539634)
- Valsartan inhibits the reaction [AGT protein results in increased expression of ENG protein] (PMID 15539634)
- Valsartan inhibits the reaction [AGT protein results in increased expression of KDR mRNA] (PMID 14638905)
- Valsartan inhibits the reaction [AGT protein results in increased expression of POSTN mRNA] (PMID 17485602)
- Valsartan inhibits the reaction [AGT protein results in increased expression of PTGS2 protein] (PMID 19145780)
- Valsartan inhibits the reaction [AGT protein results in increased expression of SERPINE1 mRNA] (PMID 11244025)
- Valsartan inhibits the reaction [AGT protein results in increased expression of SERPINE1 protein] (PMID 11244025)
- Valsartan inhibits the reaction [AGT protein results in increased expression of SPP1 mRNA] (PMID 11115077)
- Valsartan inhibits the reaction [AGT protein results in increased expression of SPP1 protein] (PMID 11115077)
- Valsartan inhibits the reaction [AGT protein results in increased expression of TEK mRNA] (PMID 14638905)
- Valsartan inhibits the reaction [AGT protein results in increased expression of VEGFA mRNA] (PMID 14638905, 14718351)
- Valsartan inhibits the reaction [AGT protein results in increased expression of VEGFA protein] (PMID 14638905, 14718351)
- Valsartan inhibits the reaction [AGT protein results in increased secretion of Nitric Oxide] (PMID 14620932)
- Valsartan inhibits the reaction [AGT protein results in increased ubiquitination of SYP protein] (PMID 18487452)
- Valsartan inhibits the reaction [Dimethylnitrosamine results in increased expression of AGT protein] (PMID 15504291)
- Valsartan inhibits the reaction [Oxygen deficiency promotes the reaction [AGT protein results in increased expression of NOS3 protein]] (PMID 11897773)
- Valsartan inhibits the reaction [Oxygen deficiency promotes the reaction [AGT protein results in increased expression of VEGFA protein]] (PMID 11897773)
- Valsartan inhibits the reaction [Purines analog results in increased secretion of AGT protein] (PMID 36464070)
- Valsartan promotes the reaction [AGT protein promotes the reaction [PTPN6 protein binds to MTUS1 protein]] (PMID 17068200)
- Valsartan promotes the reaction [AGT protein results in increased expression of FOS mRNA] (PMID 18619357, 18846332)
- Valsartan promotes the reaction [AGT protein results in increased expression of JUN mRNA] (PMID 18619357, 18846332)
- Valsartan promotes the reaction [AGT protein results in increased expression of MAP2 protein] (PMID 17068200)
- Valsartan promotes the reaction [AGT protein results in increased expression of TUBB3 protein] (PMID 17068200)
- Valsartan promotes the reaction [AGT protein results in increased expression of UBE2V2 protein] (PMID 17068200)
- Valsartan promotes the reaction [Glucose results in increased expression of AGT protein] (PMID 19861503)
- Valsartan promotes the reaction [Particulate Matter results in increased expression of AGT protein modified form] (PMID 20718632)
- [PD 123319 results in decreased activity of AGTR2 protein] inhibits the reaction [Valsartan results in increased abundance of Cyclic GMP] (PMID 16982965)
- [PD 123319 results in decreased activity of AGTR2 protein] which results in decreased susceptibility to Valsartan (PMID 16982965)
- Valsartan inhibits the reaction [Isoproterenol results in increased phosphorylation of AKT1 protein] (PMID 31009642)
- Valsartan inhibits the reaction [Carbon Tetrachloride results in decreased expression of ALB protein] (PMID 16872305)
- Valsartan inhibits the reaction [Glucose results in increased expression of AQP1 mRNA] (PMID 11510275)
- Valsartan inhibits the reaction [Glucose results in increased expression of AQP4 mRNA] (PMID 11510275)
- Valsartan inhibits the reaction [Streptozocin results in increased expression of ATP6AP2 mRNA] (PMID 18192338)
- Valsartan inhibits the reaction [Streptozocin results in increased expression of ATP6AP2 protein] (PMID 18192338)
- Valsartan inhibits the reaction [Cyclophosphamide results in increased expression of BAX protein] (PMID 32197949)
- Valsartan inhibits the reaction [Doxorubicin results in increased expression of BAX protein] (PMID 34273911)
- Valsartan inhibits the reaction [Cyclophosphamide results in increased expression of BBC3 mRNA] (PMID 32197949)
- Valsartan inhibits the reaction [Cyclophosphamide results in decreased expression of BCL2 protein] (PMID 32197949)
- Valsartan inhibits the reaction [Doxorubicin results in decreased expression of BCL2 protein] (PMID 34273911)
- Valsartan inhibits the reaction [Cyclophosphamide results in increased expression of BCL2L11 mRNA] (PMID 32197949)
- [bradykinin, Leu(8)-des-Arg(9)- results in decreased activity of BDKRB1 protein] inhibits the reaction [Valsartan results in increased abundance of Cyclic GMP] (PMID 16982965)
- [bradykinin, Leu(8)-des-Arg(9)- results in decreased activity of BDKRB1 protein] which results in decreased susceptibility to Valsartan (PMID 16982965)
- [icatibant results in decreased activity of BDKRB2 protein] inhibits the reaction [Valsartan results in increased abundance of Cyclic GMP] (PMID 16982965)
- [icatibant results in decreased activity of BDKRB2 protein] which results in decreased susceptibility to Valsartan (PMID 16982965)
- Valsartan inhibits the reaction [Tacrolimus results in decreased expression of BMP7 protein] (PMID 17703430)
- Valsartan inhibits the reaction [Cyclophosphamide results in increased activity of CASP3 protein] (PMID 32197949)
- Valsartan inhibits the reaction [Cyclophosphamide results in increased cleavage of CASP4 protein] (PMID 32197949)
- Valsartan inhibits the reaction [Streptozocin results in increased expression of CCL2 mRNA] (PMID 15284299, 17624267)
- Valsartan inhibits the reaction [Streptozocin results in increased expression of CCL2 protein] (PMID 17624267)
- [Probenecid co-treated with Valsartan co-treated with adefovir] results in increased expression of CST3 protein (PMID 35114312)
- [Probenecid co-treated with Valsartan] inhibits the reaction [adefovir results in increased expression of CST3 protein] (PMID 35114312)
- Valsartan inhibits the reaction [Isoproterenol results in increased expression of CTF1 mRNA] (PMID 23288202)
- Valsartan inhibits the reaction [Isoproterenol results in increased expression of CTF1 protein] (PMID 23288202)
- Valsartan inhibits the reaction [Cyclophosphamide results in increased expression of DDIT3 mRNA] (PMID 32197949)
- Valsartan inhibits the reaction [Cyclophosphamide results in increased expression of DDIT3 protein] (PMID 32197949)
- Valsartan inhibits the reaction [Streptozocin results in increased expression of DES protein] (PMID 17624267)
- [Valsartan co-treated with benazepril] results in decreased expression of EDN1 protein (PMID 11136700)
- Valsartan inhibits the reaction [Cyclophosphamide results in increased phosphorylation of EIF2AK3 protein] (PMID 32197949)
- Valsartan inhibits the reaction [Cyclophosphamide results in increased phosphorylation of ERN1 protein] (PMID 32197949)
- benazepril promotes the reaction [Valsartan inhibits the reaction [Doxorubicin results in increased expression of FAS protein]] (PMID 15315341)
- Valsartan inhibits the reaction [Doxorubicin results in increased expression of FAS protein] (PMID 15315341)
- Valsartan promotes the reaction [benazepril inhibits the reaction [Doxorubicin results in increased expression of FAS protein]] (PMID 15315341)
- benazepril promotes the reaction [Valsartan inhibits the reaction [Doxorubicin results in increased expression of FASLG protein]] (PMID 15315341)
- Valsartan inhibits the reaction [Doxorubicin results in increased expression of FASLG protein] (PMID 15315341)
- Valsartan promotes the reaction [benazepril inhibits the reaction [Doxorubicin results in increased expression of FASLG protein]] (PMID 15315341)
- Valsartan inhibits the reaction [Cyclophosphamide results in decreased secretion of FSHB protein] (PMID 32197949)
- Valsartan inhibits the reaction [Purines analog results in decreased expression of GPX1 protein] (PMID 36464070)
- Valsartan inhibits the reaction [Isoproterenol results in increased phosphorylation of GSK3B protein] (PMID 31009642)
- Valsartan inhibits the reaction [Isoproterenol results in increased phosphorylation of HDAC2 protein] (PMID 31009642)
- Valsartan inhibits the reaction [Bleomycin results in decreased expression of HGF mRNA] (PMID 16115399)
- Valsartan inhibits the reaction [Bleomycin results in decreased expression of HGF protein] (PMID 16115399)
- Valsartan inhibits the reaction [Cyclophosphamide results in decreased expression of HMOX1 protein] (PMID 32197949)
- [Tacrolimus co-treated with Valsartan] results in decreased expression of IL6 protein (PMID 16549154)
- [Tacrolimus co-treated with Valsartan] results in increased expression of IL6 protein (PMID 16549154)
- benazepril promotes the reaction [Valsartan results in increased expression of KNG1 protein modified form] (PMID 11509473)
- PD 123319 inhibits the reaction [benazepril promotes the reaction [Valsartan results in increased expression of KNG1 protein modified form]] (PMID 11509473)
- PD 123319 inhibits the reaction [Valsartan promotes the reaction [benazepril results in increased expression of KNG1 protein modified form]] (PMID 11509473)
- Valsartan promotes the reaction [benazepril results in increased expression of KNG1 protein modified form] (PMID 11509473)
- Valsartan inhibits the reaction [Cyclophosphamide results in decreased secretion of LHB protein] (PMID 32197949)
- [Valsartan co-treated with Fosinopril] results in decreased expression of MMP9 mRNA (PMID 21051829)
- [Valsartan co-treated with Fosinopril] results in decreased expression of MMP9 protein (PMID 21051829)
- Valsartan inhibits the reaction [Purines analog results in decreased expression of MRP4 protein] (PMID 36464070)
- [Valsartan co-treated with benazepril] results in increased expression of MYH6 mRNA (PMID 11136700)
- Valsartan inhibits the reaction [Cyclophosphamide results in increased expression of NOS2 protein] (PMID 32197949)
- [Fluvastatin co-treated with Valsartan] results in increased expression of NOS3 mRNA (PMID 28951255)
- Valsartan inhibits the reaction [Streptozocin results in decreased expression of NPHS1 mRNA] (PMID 17624267)
- Valsartan inhibits the reaction [Streptozocin results in decreased expression of NPHS1 protein] (PMID 17624267)
- [Valsartan co-treated with benazepril] results in decreased expression of NPPA mRNA (PMID 11136700)
- Valsartan inhibits the reaction [Isoproterenol results in increased expression of NPPA mRNA] (PMID 23288202)
- [Valsartan co-treated with benazepril] results in decreased expression of NPPB mRNA (PMID 11136700)
- Valsartan inhibits the reaction [Cyclophosphamide results in decreased expression of NQO1 protein] (PMID 32197949)
- Valsartan inhibits the reaction [Cyclophosphamide results in increased phosphorylation of RELA protein] (PMID 32197949)
- [benazepril co-treated with Valsartan] results in increased activity of REN protein (PMID 11501062)
- Valsartan inhibits the reaction [Purines analog results in increased secretion of REN protein] (PMID 36464070)
- [Valsartan co-treated with Fosinopril] results in decreased expression of SERPINE1 mRNA (PMID 21051829)
- [Valsartan co-treated with Fosinopril] results in decreased expression of SERPINE1 protein (PMID 21051829)
- Valsartan inhibits the reaction [Purines analog results in decreased expression of SLC22A12 protein] (PMID 36464070)
- [adefovir co-treated with Probenecid co-treated with Valsartan] affects the expression of SLC22A6 protein (PMID 35114312)
- Valsartan inhibits the reaction [[adefovir co-treated with Probenecid] results in decreased expression of SLC22A6 protein] (PMID 35114312)
- Valsartan inhibits the reaction [Purines analog results in decreased expression of SLC22A6 protein] (PMID 36464070)
- [adefovir co-treated with Probenecid co-treated with Valsartan] results in increased expression of SLC22A8 protein (PMID 35114312)
- Valsartan inhibits the reaction [Purines analog results in decreased expression of SLC22A8 protein] (PMID 36464070)
- naloxonazine inhibits the reaction [Valsartan inhibits the reaction [Streptozocin results in decreased expression of SLC2A4 mRNA]] (PMID 17199717)
- naloxonazine inhibits the reaction [Valsartan inhibits the reaction [Streptozocin results in decreased expression of SLC2A4 protein]] (PMID 17199717)
- Valsartan inhibits the reaction [Streptozocin results in decreased expression of SLC2A4 mRNA] (PMID 12658023, 17199717)
- Valsartan inhibits the reaction [Streptozocin results in decreased expression of SLC2A4 protein] (PMID 12658023, 17199717)
- Valsartan inhibits the reaction [Carbon Tetrachloride results in increased expression of SMAD3 protein] (PMID 16872305)
- Valsartan inhibits the reaction [Carbon Tetrachloride results in decreased expression of SMAD7 protein] (PMID 16872305)
- Valsartan inhibits the reaction [Purines analog results in decreased expression of SOD1 protein] (PMID 36464070)
- Valsartan inhibits the reaction [Doxorubicin results in decreased expression of SQSTM1 protein] (PMID 34273911)
- [Tacrolimus co-treated with Valsartan] results in increased expression of TGFB1 protein (PMID 16549154)
- Valsartan inhibits the reaction [[adefovir co-treated with Probenecid] results in increased expression of TGFB1 protein] (PMID 35114312)
- Valsartan inhibits the reaction [Bleomycin results in increased expression of TGFB1 protein] (PMID 16115399)
- Valsartan inhibits the reaction [Carbon Tetrachloride results in increased expression of TGFB1 mRNA] (PMID 16872305)
- Valsartan inhibits the reaction [Carbon Tetrachloride results in increased expression of TGFB1 protein] (PMID 16872305)
- Valsartan inhibits the reaction [Ovalbumin results in increased expression of TGFB1 protein] (PMID 19080339)
- Valsartan inhibits the reaction [Streptozocin results in increased expression of TGFB1 mRNA] (PMID 11798641)
- Valsartan inhibits the reaction [Streptozocin results in increased expression of TGFB1 protein] (PMID 11798641, 23733546)
- Valsartan inhibits the reaction [Tacrolimus results in increased expression of TGFB1 protein] (PMID 17703430)
- Valsartan inhibits the reaction [Carbon Tetrachloride results in increased expression of TGFBR2 mRNA] (PMID 16872305)
- [Valsartan co-treated with Fosinopril] results in decreased expression of TIMP1 mRNA (PMID 21051829)
- [Valsartan co-treated with Fosinopril] results in decreased expression of TIMP1 protein (PMID 21051829)
- Valsartan inhibits the reaction [Dimethylnitrosamine results in increased expression of TIMP1 mRNA] (PMID 15504291)
- [Metformin co-treated with Rosiglitazone co-treated with Valsartan co-treated with Ezetimibe] inhibits the reaction [[Methionine deficiency co-treated with Choline deficiency] results in increased expression of TNF protein] (PMID 16865780)
- [Metformin co-treated with Rosiglitazone co-treated with Valsartan] inhibits the reaction [[Methionine deficiency co-treated with Choline deficiency] results in increased expression of TNF protein] (PMID 16865780)
- Valsartan inhibits the reaction [[Methionine deficiency co-treated with Choline deficiency] results in increased expression of TNF protein] (PMID 16865780)
- Valsartan inhibits the reaction [Cyclophosphamide results in increased expression of TP53 mRNA] (PMID 32197949)
- Valsartan inhibits the reaction [Doxorubicin results in increased expression of TP53 protein] (PMID 34273911)
- Valsartan inhibits the reaction [Cyclophosphamide results in decreased expression of TUG1 mRNA] (PMID 32197949)
- Valsartan inhibits the reaction [Streptozocin results in increased expression of VEGFA mRNA] (PMID 14718351)
- Valsartan inhibits the reaction [Streptozocin results in increased expression of VEGFA protein] (PMID 14718351)

Effects on cell and tissue processes:
- benazepril promotes the reaction [Valsartan inhibits the reaction [Doxorubicin results in increased apoptotic process]], in Kidney (PMID 15315341)
- Valsartan inhibits the reaction [Doxorubicin results in increased apoptotic process], in Kidney (PMID 15315341)
- Valsartan promotes the reaction [benazepril inhibits the reaction [Doxorubicin results in increased apoptotic process]], in Kidney (PMID 15315341)
- Valsartan inhibits the reaction [Isoproterenol results in increased creatine kinase activity], in Serum (PMID 24117263)
- Valsartan results in increased creatinine metabolic process, in Serum (PMID 21051829)
- Valsartan inhibits the reaction [Cyclophosphamide results in increased cytoplasmic sequestering of transcription factor], in Testis (PMID 32197949)
- Valsartan inhibits the reaction [[Cyclophosphamide results in increased cytoplasmic sequestering of transcription factor] which affects the localization of NFE2L2 protein], in Testis (PMID 32197949)
- Valsartan inhibits the reaction [Cyclophosphamide results in increased glutathione metabolic process], in Testis (PMID 32197949)
- Valsartan inhibits the reaction [[Cyclophosphamide results in increased glutathione metabolic process] which results in decreased abundance of Glutathione], in Testis (PMID 32197949)
- Valsartan inhibits the reaction [[Cyclophosphamide results in increased negative regulation of glycolytic process] which results in decreased lactate dehydrogenase activity], in Testis (PMID 32197949)
- Valsartan inhibits the reaction [Isoproterenol results in increased L-aspartate:2-oxoglutarate aminotransferase activity], in Serum (PMID 24117263)
- Valsartan inhibits the reaction [Isoproterenol results in increased leukocyte migration involved in inflammatory response], in Heart (PMID 24117263)
- Valsartan inhibits the reaction [[Probenecid co-treated with adefovir] affects mast cell homeostasis], in Kidney (PMID 35114312)
- Valsartan inhibits the reaction [Purines analog results in increased membrane lipid catabolic process], in Kidney (PMID 36464070)
- Valsartan inhibits the reaction [Cyclophosphamide results in increased negative regulation of androgen biosynthetic process], in Testis (PMID 32197949)
- Valsartan inhibits the reaction [[Cyclophosphamide results in increased negative regulation of androgen biosynthetic process] which results in decreased steroid dehydrogenase activity, acting on the CH-OH group of donors, NAD or NADP as acceptor], in Testis (PMID 32197949)
- Valsartan inhibits the reaction [Cyclophosphamide results in increased negative regulation of flagellated sperm motility], in Spermatozoa (PMID 32197949)
- Valsartan inhibits the reaction [Cyclophosphamide results in increased negative regulation of glycolytic process], in Testis (PMID 32197949)
- Valsartan inhibits the reaction [Cyclophosphamide results in increased negative regulation of organ growth], in Testis (PMID 32197949)
- Valsartan inhibits the reaction [Cyclophosphamide results in increased negative regulation of testosterone secretion], in Serum (PMID 32197949)
- Valsartan inhibits the reaction [Cyclophosphamide results in increased positive regulation of cell death], in Spermatozoa (PMID 32197949)
- Valsartan inhibits the reaction [Cyclophosphamide results in increased positive regulation of cytosolic calcium ion concentration], in Testis (PMID 32197949)
- Valsartan promotes the reaction [Acetylcholine inhibits the reaction [Phenylephrine results in increased positive regulation of nitric oxide biosynthetic process]], in Aorta, Thoracic (PMID 28951255)
- Valsartan inhibits the reaction [Cyclophosphamide results in increased positive regulation of reactive oxygen species biosynthetic process], in Testis (PMID 32197949)
- Valsartan inhibits the reaction [Cyclophosphamide results in increased protein oxidation], in Testis (PMID 32197949)
- Valsartan inhibits the reaction [[Cyclophosphamide results in increased protein oxidation] which results in increased abundance of 3-nitrotyrosine], in Testis (PMID 32197949)
- Valsartan inhibits the reaction [Cyclophosphamide results in decreased spermatid development], in Testis (PMID 32197949)
